# phosphate translocase (Glucose-6-phosphate translocase, SLC37A4, UniProt O43826)

Organism: Homo sapiens

## Function
Transports glucose-6-phosphate from the cytoplasm to the lumen of the endoplasmic reticulum. Forms with glucose-6- phosphatase the complex responsible for glucose production through glycogenolysis and gluconeogenesis. Hence, it plays a central role in homeostatic regulation of blood glucose levels

## Transport
Phosphate: Mitochondrial Outer Membrane => Mitochondrial Matrix; transporter in Mitochondrial Inner Membrane